anthraniloyl-CoA monooxygenase
Rhea reaction RHEA:15993

Enzyme classification: EC 1.14.13.40, anthraniloyl-CoA monooxygenase
Equation: anthraniloyl-CoA + 2 NADPH + O2 + 2 H(+) = 2-amino-5-oxocyclohex-1-enecarbonyl-CoA + 2 NADP(+) + H2O
Left side:
- anthraniloyl-CoA [anthraniloyl-CoA(4−)]: CHEBI:57331; formula C28H37N8O17P3S, charge -4; SMILES CC(C)(COP(=O)([O-])OP(=O)([O-])OC[C@H]1O[C@@H](n2cnc3c(N)ncnc32)[C@H](O)[C@@H]1OP(=O)([O-])[O-])[C@@H](O)C(=O)NCCC(=O)NCCSC(=O)c1ccccc1N
- O2 [dioxygen]: CHEBI:15379; formula O2, charge 0; SMILES O=O
- 2 x NADPH [NADPH(4−)]: CHEBI:57783; formula C21H26N7O17P3, charge -4; SMILES NC(=O)C1=CN([C@@H]2O[C@H](COP(=O)([O-])OP(=O)([O-])OC[C@H]3O[C@@H](n4cnc5c(N)ncnc54)[C@H](OP(=O)([O-])[O-])[C@@H]3O)[C@@H](O)[C@H]2O)C=CC1
- 2 x H(+) [hydron]: CHEBI:15378; formula H, charge 1; SMILES [H+]
Right side:
- 2-amino-5-oxocyclohex-1-enecarbonyl-CoA [2-amino-5-oxocyclohex-1-enecarbonyl-CoA(4−)]: CHEBI:58410; formula C28H39N8O18P3S, charge -4; SMILES CC(C)(COP(=O)([O-])OP(=O)([O-])OC[C@H]1O[C@@H](n2cnc3c(N)ncnc32)[C@H](O)[C@@H]1OP(=O)([O-])[O-])[C@@H](O)C(=O)NCCC(=O)NCCSC(=O)C1=C(N)CCC(=O)C1
- H2O [water]: CHEBI:15377; formula H2O, charge 0; SMILES O
- 2 x NADP(+) [NADP(3−)]: CHEBI:58349; formula C21H25N7O17P3, charge -3; SMILES NC(=O)c1ccc[n+]([C@@H]2O[C@H](COP(=O)([O-])OP(=O)([O-])OC[C@H]3O[C@@H](n4cnc5c(N)ncnc54)[C@H](OP(=O)([O-])[O-])[C@@H]3O)[C@@H](O)[C@H]2O)c1
Reaction SMILES (left to right): CC(C)(COP(=O)([O-])OP(=O)([O-])OC[C@H]1O[C@@H](N2C=NC3=C2N=CN=C3N)[C@H](O)[C@@H]1OP(=O)([O-])[O-])[C@@H](O)C(=O)NCCC(=O)NCCSC(=O)C1=CC=CC=C1N.NC(=O)C1=CN([C@@H]2O[C@H](COP(=O)([O-])OP(=O)([O-])OC[C@H]3O[C@@H](N4C=NC5=C4N=CN=C5N)[C@H](OP(=O)([O-])[O-])[C@@H]3O)[C@@H](O)[C@H]2O)C=CC1.NC(=O)C1=CN([C@@H]2O[C@H](COP(=O)([O-])OP(=O)([O-])OC[C@H]3O[C@@H](N4C=NC5=C4N=CN=C5N)[C@H](OP(=O)([O-])[O-])[C@@H]3O)[C@@H](O)[C@H]2O)C=CC1.O=O.[H+].[H+]>>CC(C)(COP(=O)([O-])OP(=O)([O-])OC[C@H]1O[C@@H](N2C=NC3=C2N=CN=C3N)[C@H](O)[C@@H]1OP(=O)([O-])[O-])[C@@H](O)C(=O)NCCC(=O)NCCSC(=O)C1=C(N)CCC(=O)C1.NC(=O)C1=CC=C[N+]([C@@H]2O[C@H](COP(=O)([O-])OP(=O)([O-])OC[C@H]3O[C@@H](N4C=NC5=C4N=CN=C5N)[C@H](OP(=O)([O-])[O-])[C@@H]3O)[C@@H](O)[C@H]2O)=C1.NC(=O)C1=CC=C[N+]([C@@H]2O[C@H](COP(=O)([O-])OP(=O)([O-])OC[C@H]3O[C@@H](N4C=NC5=C4N=CN=C5N)[C@H](OP(=O)([O-])[O-])[C@@H]3O)[C@@H](O)[C@H]2O)=C1.[H]O[H]
Status: approved, chemically balanced.
Cross-references: MetaCyc ANTHRANILOYL-COA-MONOOXYGENASE-RXN; KEGG R03999

Literature: PMID:2591380, PMID:2591379, PMID:2384085
